Benzo(a)pyrene
organism not stated, Comparative Toxicogenomics Database, MeSH D001564

Benzo(a)pyrene results in increased expression of mRNA:
- EGFL7, MIR190A (PMID 30811740)
- CYP1A1 (PMID 21445860)

Benzo(a)pyrene results in decreased expression of mRNA:
- MIR126, PHLPP1 (PMID 30811740)
- MIR892A (PMID 22470100)

Benzo(a)pyrene results in increased activity of protein:
- AHR (PMID 28476168)
- TP53 (PMID 22044530)

Benzo(a)pyrene binds to protein:
- AHR (PMID 23656968)

Benzo(a)pyrene results in increased expression of:
- CCL2 (PMID 19265715)

Benzo(a)pyrene affects the expression of mRNA:
- TP53INP1 (PMID 30811740)

Benzo(a)pyrene affects the splicing of mRNA:
- WT1 (PMID 19530133)

Interactions in context:
- AHR protein affects the susceptibility to Benzo(a)pyrene (PMID 22978700)
- AHR protein results in increased metabolism of and results in increased susceptibility to Benzo(a)pyrene (PMID 21458546)
- [Benzo(a)pyrene binds to AHR protein] which results in increased expression of CYP1A1 (PMID 23656968)
- [Benzo(a)pyrene binds to AHR protein] which results in increased expression of GSTA1 (PMID 23656968)
- [Benzo(a)pyrene binds to AHR protein] which results in increased expression of NQO1 (PMID 23656968)
- [Benzo(a)pyrene binds to AHR protein] which results in increased expression of UGT1A6 (PMID 23656968)
- Benzo(a)pyrene binds to and results in increased activity of AHR protein (PMID 15579409, 19486938, 19539049)
- AKR1A1 protein results in increased metabolism of Benzo(a)pyrene (PMID 22394341)
- AKR1C1 protein results in increased metabolism of Benzo(a)pyrene (PMID 22394341)
- AKR1C2 protein results in increased metabolism of Benzo(a)pyrene (PMID 22394341)
- AKR1C3 protein results in increased metabolism of Benzo(a)pyrene (PMID 22394341)
- AKR1C4 protein results in increased metabolism of Benzo(a)pyrene (PMID 22394341)
- AKR1C5 protein results in increased metabolism of Benzo(a)pyrene (PMID 22394341)
- Benzo(a)pyrene binds to and results in decreased activity of AR protein (PMID 24055644)
- ERCC1 protein affects the reaction [BRCA1 protein affects the susceptibility to Benzo(a)pyrene] (PMID 21507987)
- XPC protein affects the reaction [BRCA1 protein affects the susceptibility to Benzo(a)pyrene] (PMID 21507987)
- CYP1A1 protein affects the metabolism of and results in increased activity of Benzo(a)pyrene (PMID 15936245)
- GNMT protein promotes the reaction [Benzo(a)pyrene results in increased expression of CYP1A1 mRNA] (PMID 21445860)
- [MIR892A mRNA results in decreased expression of CYP1A1 mRNA] which results in decreased susceptibility to Benzo(a)pyrene (PMID 22470100)
- GNMT binds to Benzo(a)pyrene (PMID 16545412)
- [GNMT protein binds to GNMT protein] which binds to Benzo(a)pyrene (PMID 21445860)
- [2-hydroxychavicol co-treated with Benzo(a)pyrene] results in increased mutagenesis of HPRT1 gene (PMID 15331132)
- POLB protein affects the susceptibility to Benzo(a)pyrene (PMID 20364579, 22357513)
- pifithrin results in decreased susceptibility to [Benzo(a)pyrene results in increased activity of TP53 protein] (PMID 22044530)

Effects on cell and tissue processes:
- Benzo(a)pyrene results in increased cell death, in Endometrium, Tumor Cells, Cultured (PMID 30811740)
- Benzo(a)pyrene results in increased cell death, in Endometrium, Cells, Cultured (PMID 30811740)
- Benzo(a)pyrene results in decreased cell population proliferation, in Endometrium, Tumor Cells, Cultured (PMID 30811740)
